galangin
Danio rerio, Comparative Toxicogenomics Database, MeSH C037032

Galangin results in increased expression of mRNA:
- vtg1 (PMID 27492224)

Effects on cell and tissue processes:
- galangin affects chemosensory behavior (PMID 29499247)
- galangin results in decreased embryonic morphogenesis, in Embryo, Nonmammalian (PMID 27492224)
- galangin affects positive regulation of locomotion involved in locomotory behavior (PMID 29499247)
